Reaction: Leukotriene F4 cytosol + H2O = leukotriene E4 + L-glutamate
Mass and charge balanced.

The same reaction in each source database:
- BiGG: H2O H2O + Leukotriene F4 cytosol = L-Glutamate + Leukotriene E4 cytosol

Names: Gamma-glutamyltransferase
EC numbers: 2.3.2.-
Source identifiers: BiGG GGT6
MetaNetX MNXR100135
